1-(4-ethoxyphenyl)-3-(4-nitrophenyl)-prop-2-en-1-one
organism not stated, Comparative Toxicogenomics Database, MeSH C583916

Interactions in context:
- 1-(4-ethoxyphenyl)-3-(4-nitrophenyl)-prop-2-en-1-one inhibits the reaction [Lipopolysaccharides results in increased expression of IL6 protein] (PMID 23499680)
- 1-(4-ethoxyphenyl)-3-(4-nitrophenyl)-prop-2-en-1-one inhibits the reaction [Lipopolysaccharides results in increased expression of PTGS2] (PMID 23499680)
- 1-(4-ethoxyphenyl)-3-(4-nitrophenyl)-prop-2-en-1-one inhibits the reaction [Lipopolysaccharides results in increased expression of TNF protein] (PMID 23499680)
